Regulator: HAX1 (HCLS1 associated protein X-1)
Species: Homo sapiens
Database: CollecTRI2
Regulator class: candidate transcription cofactor
Content: signed links from curated resources and from text mining of abstracts (ExTRI2); counts in brackets are statements of an increase or a decrease

Activated targets (16):
- HMG20A (high mobility group 20A): ExTRI2; PMID 37352750
- LEF1 (lymphoid enhancer binding factor 1): ExTRI2; PMID 23001182
- ABL1 (ABL proto-oncogene 1, non-receptor tyrosine kinase): ExTRI2; PMID 35379774
- CXCR4 (C-X-C motif chemokine receptor 4): ExTRI2; PMID 20865787
- HTRA2 (HtrA serine peptidase 2): ExTRI2 (5 up, 0 down); PMID 32003438, 31548268, 21909957
- ELANE (elastase, neutrophil expressed): ExTRI2; PMID 19620402
- HSP90AA1 (heat shock protein 90 alpha family class A member 1): ExTRI2; PMID 26553996
- MDM2 (MDM2 proto-oncogene): ExTRI2; PMID 29139175
- POLB (DNA polymerase beta): ExTRI2; PMID 23164465, 22451114, 17704138
- RHOA (ras homolog family member A): ExTRI2; PMID 21518791
- CASP7 (caspase 7): ExTRI2; PMID 19605487
- AKT1 (AKT serine/threonine kinase 1): ExTRI2 (2 up, 0 down); PMID 26062578, 15339924
- ITPR1 (inositol 1,4,5-trisphosphate receptor type 1): ExTRI2; PMID 32079675
- PCNA (proliferating cell nuclear antigen): ExTRI2; PMID 30309497
- ITGB6 (integrin subunit beta 6): ExTRI2; PMID 35524442
- HSP90B1 (heat shock protein 90 beta family member 1): ExTRI2; PMID 32681444

Repressed targets (15):
- MFN1 (mitofusin 1): ExTRI2; PMID 27654581
- IL6 (interleukin 6): ExTRI2; PMID 16971486
- TP53 (tumor protein p53): ExTRI2 (1 up, 4 down); PMID 30013658, 29139175, 29311840, 19605487
- PPIF (peptidylprolyl isomerase F): ExTRI2 (1 up, 1 down); PMID 26553996
- CASP12 (caspase 12 (gene/pseudogene)): ExTRI2; PMID 32681444
- BCL2 (BCL2 apoptosis regulator): ExTRI2; PMID 35602302
- BAX (BCL2 associated X, apoptosis regulator): ExTRI2 (0 up, 3 down); PMID 29139175, 35602302, 35302298
- CASP9 (caspase 9): ExTRI2 (0 up, 2 down); PMID 16917098, 26323553
- MFN2 (mitofusin 2): ExTRI2; PMID 27654581
- CDKN1A (cyclin dependent kinase inhibitor 1A): ExTRI2; PMID 29139175
- ERN1 (endoplasmic reticulum to nucleus signaling 1): ExTRI2; PMID 22982986
- CASP3 (caspase 3): ExTRI2 (0 up, 2 down); PMID 35117626, 35602302
- DDIT3 (DNA damage inducible transcript 3): ExTRI2; PMID 32681444
- MYC (MYC proto-oncogene, bHLH transcription factor): ExTRI2; PMID 35302298
- ATP2A2 (ATPase sarcoplasmic/endoplasmic reticulum Ca2+ transporting 2): ExTRI2, TRRUST, SIGNOR (1 up, 7 down); PMID 18971376, 29169992, 21391832, 19920172

Targets with no sign in the literature, given a positive sign by the database's default rules (11):
- MUL1 (mitochondrial E3 ubiquitin protein ligase 1): ExTRI2; PMID 25275296
- FOXO3 (forkhead box O3): ExTRI2; PMID 31132019
- NOX4 (NADPH oxidase 4): ExTRI2; PMID 29169992
- KCNC3 (potassium voltage-gated channel subfamily C member 3): ExTRI2; PMID 26997484
- IQGAP1 (IQ motif containing GTPase activating protein 1): ExTRI2; PMID 37488602
- VIM (vimentin): ExTRI2; PMID 25289648, 12466525, 33417922
- HS1BP3 (HCLS1 binding protein 3): ExTRI2; PMID 10590261
- MAP3K14 (mitogen-activated protein kinase kinase kinase 14): ExTRI2; PMID 25275296
- CAMP (cathelicidin antimicrobial peptide): ExTRI2; PMID 33417922
- FXN (frataxin): ExTRI2; PMID 31943004
- PLN (phospholamban): ExTRI2; PMID 31400305
